NAD(+) biosynthesis in Brucella abortus (strain S19)

Class: Cofactor biosynthesis

Sub-pathway: nicotinate D-ribonucleotide from nicotinate
Step 1 of 1: Nicotinate phosphoribosyltransferase, gene pncB (BAbS19_I01040), UniProt B2S8A9, EC 6.3.4.21
  5-phospho-alpha-D-ribose 1-diphosphate + nicotinate + ATP + H2O = nicotinate beta-D-ribonucleotide + ADP + phosphate + diphosphate [RHEA:36163]
  Evidence for the pathway: by sequence model
